25-hydroxyvitamin D
Rattus norvegicus, Comparative Toxicogenomics Database, MeSH C104450

25-hydroxyvitamin D results in decreased expression of mRNA:
- Pth (PMID 18304585)

Interactions in context:
- Ketoconazole inhibits the reaction [25-hydroxyvitamin D results in decreased expression of PTH mRNA] (PMID 18304585)
